E2F7 (E2F transcription factor 7)
Homo sapiens, OmniPath curated transcription factor targets

Targets, with the resources that list them (2):
- SP1 (Sp1 transcription factor): CollecTRI, DoRothEA, DoRothEA-A, ExTRI, HTRI, HTRIdb, NTNU.Curated, TFactS; PMID 21248772
- E2F1 (E2F transcription factor 1): ARACNe-GTEx, CollecTRI, DoRothEA, IntAct, TRRUST; PMID 18202719
